Curated chemical-gene interactions, Comparative Toxicogenomics Database
Organism: Uraba lugens

Effects on cell and tissue processes:
- [the compound results in increased sensory perception of chemical stimulus] which results in increased positive regulation of neuronal action potential, in Sensilla, Olfactory Receptor Neurons (PMID 25937382)
- the compound results in increased sensory perception of chemical stimulus, in Sensilla, Olfactory Receptor Neurons (PMID 25937382)

Compound: beta-pinene (MeSH C010789)
